N-Acylglycine
KEGG compound C02055

Properties:
Formula: C3H4NO3R

Reactions:
Acyl-CoA + Glycine <=> CoA + N-Acylglycine (R00395, EC 2.3.1.13)

Comment:
Generic compound in reaction hierarchy

Cross-references:
PubChem: 5144
ChEBI: 16180
